Ortholog: thioredoxin reductase (NADPH)
KEGG ortholog K00384
Symbol: trxB, TRR
EC: 1.8.1.9

Reactions catalysed
- Thioredoxin + NADP+ <=> Thioredoxin disulfide + NADPH + H+ (R02016)
- Hydrogen selenide + 3 NADP+ + 3 H2O <=> Selenite + 3 NADPH + 5 H+ (R03596)
- 2 NADPH + 2 H+ + Methylselenic acid <=> 2 NADP+ + 2 H2O + Methaneselenol (R09372)

Pathways
- Selenocompound metabolism (map00450)

Functional classification
- Enzymes > 1. Oxidoreductases > 1.8  Acting on a sulfur group of donors > 1.8.1  With NAD+ or NADP+ as acceptor > 1.8.1.9  thioredoxin-disulfide reductase (NADPH)

Genes in model organisms
- Homo sapiens (human): TXNRD2, TXNRD3, TXNRD1
- Saccharomyces cerevisiae (budding yeast): TRR1, TRR2
- Arabidopsis thaliana (thale cress): NTRA, NTRC, NTRB
- Escherichia coli K-12 MG1655: trxB
- Bacillus subtilis subsp. subtilis 168: trxB
- Schizosaccharomyces pombe (fission yeast): trr1
- Oryza sativa japonica (Japanese rice): NTRB, OsNTRA, OsJ_25429
- Mycobacterium tuberculosis H37Rv: trxB1, trxB2
- Pseudomonas aeruginosa PAO1: trxB1
- Synechocystis sp. PCC 6803: slr0600

Cross-references
- COG: COG0492
- GO: 0004791

References
- Russel M and Model P. Sequence of thioredoxin reductase from Escherichia coli. Relationship to other flavoprotein disulfide oxidoreductases. J Biol Chem 263:9015-9 (1988) PMID:3288628
